Regulon: Glycine regulon
Organism: Vibrio cholerae O1 biovar eltor str. N16961
Source: RegPrecise 3
Regulator type: RNA regulatory element
Size: 1 genes in 1 operons
Method: comparative genomics reconstruction; positions are relative to the first gene's start codon
Biological process: Glycine metabolism
Effector: Glycine
Regulator family: RF00504
Regulog: Glycine - Vibrionales

Regulated operons:
Operon glyP
  Element: GTTGAAGACTGCAGG... at -324 (score 25.3); TGGAGGAACCTCTGG... at -193 (score 72.3)
  glyP (VC1422): Sodium/glycine symporter GlyP
